Pseudomonas aeruginosa UCBPP-PA14 (BioModels MODEL2106110001): Vitamin B6 metabolism
Organism: Pseudomonas aeruginosa UCBPP-PA14
14 reactions and 10 genes.

- H2O + NAD + D-Erythrose4-phosphate -> NADH + 2 H+ + 4-Phosphoerythronate in the cytosol. Erythrose 4-phosphate dehydrogenase (EC 1.2.1.72), encoded by epd [PA14_07170].
- NAD + 4-Phosphoerythronate <-> NADH + H+ + 2-Oxo-3-hydroxy-4-phosphobutanoate in the cytosol. Erythronate 4-phosphate (4per) dehydrogenase (EC 1.1.1.290), encoded by pdxB [PA14_46470].
- 2-Oxoglutarate + 4-(Phosphonooxy)-threonine <-> L-Glutamate + 2-Oxo-3-hydroxy-4-phosphobutanoate in the cytosol. O-Phospho-4-hydroxy-L-threonine:2-oxoglutarate aminotransferase (EC 2.6.1.52), encoded by serC [PA14_23270].
- Pyridoxal phosphate + L-Glutamate <-> 2-Oxoglutarate + Pyridoxamine phosphate in the cytosol. Glutamine transaminase, encoded by glyA2 [PA14_33010] or glyA1 [PA14_71460].
- H2O + O2 + Pyridoxamine phosphate -> NH3 + Pyridoxal phosphate + H2O2 in the cytosol. pyridoxamine-phosphate oxidase (EC 1.4.3.5), encoded by pdxH [PA14_50800].
- ATP + Pyridoxal <-> ADP + Pyridoxal phosphate in the cytosol. Pyridoxal kinase (EC 2.7.1.35), encoded by pdxY [PA14_72780].
- ATP + PM <-> ADP + Pyridoxamine phosphate in the cytosol. Pyridoxamine kinase (EC 2.7.1.35), encoded by pdxY [PA14_72780].
- NAD + 4-(Phosphonooxy)-threonine <-> NADH + H+ + 2-Amino-3-oxo-4-phosphonooxybutyrate in the cytosol. NAD-dependent threonine 4-phosphate dehydrogenase (EC 1.1.1.262), encoded by pdxA [PA14_07740].
- H2O + 4-(Phosphonooxy)-threonine -> Phosphate + H+ + 4-Hydroxy-L-threonine in the cytosol. 4-Hydroxy-L-threonine synthase (EC 4.2.3.1), encoded by thrC [PA14_16090].
- 2 H2O + 0.5 O2 + NH3 + Pyridoxal -> 2 H2O2 + PM in the cytosol. pyridoxal oxidase (EC 1.2.3.1, 1.2.3.8, 1.4.3.5), encoded by pdxH [PA14_50800]. *JAB 04/02/14 - made forward only to prevent O2 generation; *ASB 03/25/14 - complete reaction formula does not match kegg; JAB 01/31/14 - switched reaction directionality syntax from (-1000,0) to (-1000,1000) as forward direction makes sense for oxidase and MetaCyc has little info
- O2 + Pyridoxol -> H2O2 + Pyridoxal in the cytosol. Pyridoxine oxidase (EC 1.1.3.12, 1.4.3.5), encoded by pdxH [PA14_50800].
- O2 + Pyridoxine phosphate -> Pyridoxal phosphate + H2O2 in the cytosol. Pyridoxine 5'-phosphate oxidase (EC 1.4.3.5), encoded by pdxH [PA14_50800].
- H2O + Pyridoxine phosphate -> Phosphate + H+ + Pyridoxol in the cytosol. Pyridoxine 5-phosphate phosphatase (EC 3.1.3.74), encoded by phoA [PA14_21410]. *JAB 01/31/14 - switched reaction directionality syntax, function still matches SEED/MetaCyc
- ATP + Pyridoxol <-> ADP + Pyridoxine phosphate in the cytosol. Pyridoxine kinase (EC 2.7.1.35), encoded by pdxY [PA14_72780].

Genes: epd, pdxA, pdxB, glyA2, glyA1, pdxH, serC, phoA, thrC, pdxY